Inosine Pretreatment Attenuates LPS-Induced Lung Injury through Regulating the TLR4/MyD88/NFKB Signaling Pathway In Vivo
Inosine Pretreatment Attenuates LPS-Induced Lung Injury through Regulating the TLR4/MyD88/NF-κB Signaling Pathway In Vivo. Bingyong Mao, et al. Nutrients. 2022 Jul;14(14):2830. PMC9318366, F6

Correlation network established between intestinal microbiota and oxidative stress related to lung injury: The solid red line and dotted blue line represent the positive and negative correlation, respectively. In addition, the line width indicates the strength of correlation.

Possible Homo sapiens genes, matched automatically to the figure's text: GCA, MPO, CAT
Possible Mus musculus genes, matched automatically to the figure's text: Gca, Mpo, Cat
